A Concise Atlas of Thyroid Cancer Next-Generation Sequencing Panel ThyroSeq v.2
A Concise Atlas of Thyroid Cancer Next-Generation Sequencing Panel ThyroSeq v.2. Jorge Alsina, et al. Mol Imaging Radionucl Ther. 2017 Feb;26(Suppl 1):102-117. PMC5283709, Figure 2

. PI3K/AKT pathway *The pathway begins with an extracellular stimuli activating a receptor tyrosine kinase, triggering the activation of RAS followed by PI3K. Activated PI3K catalyzes the conversion of phosphatidylinositol (4,5)-bisphosphate (PIP2) to phosphatidylinositol (3,4,5)-trisphosphate (PIP3), a step that is regulated by PTEN. PIP3 activates the 3-phosphoinositide-dependent protein kinase 1, which targets and phosphorylates AKT. Phosphorylated AKT then enters the nucleus, where it increases the expression of tumor-promoting genes. Activated AKT also produces changes in the cytoplasm by activating mTOR and thus promoting translation. AKT can also phosphorylate glycogen synthase kinase 3-β (GSK3-β), inactivating the protein. GSK3-β inhibition results in a concomitant stimulation of β-catenin, allowing it to enter the nucleus and increase expression of tumor-promoting genes.
